Simplified model of the environmental regulation of nitrate absorption and assimilation in plants
A Review of Environment Effects on Nitrate Accumulation in Leafy Vegetables Grown in Controlled Environments. Zhonghua Bian, et al. Foods. 2020 Jun;9(6):732. PMC7353485, F2

A simplified model of the environmental regulation of nitrate absorption and assimilation in plants. HY5/HYH, the basic leucine (bZIP) transcription factor HYH ELONGATED HYPOCOTYL 5 and its homolog. COP1, the ubiquitin E3 ligase CONSTITUTIVE PHOTOMORPHOGENIC 1, which is involved in the light-related control of nitrate transport and assimilation through interactions with HY5/ HYH []. CO2, cold and heat stress can exert effects together with the light response via the HY5/HYH pathway [,,], but the mechanism through which temperature stress or other environmental factors, such as CO2, regulate nitrate transportation and assimilation is unclear. “” represents nitrate assimilation under the reduction of nitrogen-metabolizing enzymes. “ and ” indicates defined and presumed positive regulation. “ and ” represents defined and presumed inhibition, whereas “?” indicates a speculation.

Text mining of the figure suggests these Homo sapiens genes: COP1
